Automatic matches of the figure's words to Homo sapiens gene names (unchecked): TP53, XIAP, BCL2, BBC3

Caption: Schematic representation of the mechanisms of action of shogaols and their cysteine-conjugated metabolites in regulating apoptosis by p53 induction, activation of PUMA via p53 translocation to the mitochrondrial surface, Bcl-2 down-regulation, cytochrome c release, XIAP inhibition, and finally caspases 9 and 3 activation and cleavage.
Paper: Cysteine-Conjugated Metabolites of Ginger Components, Shogaols, Induce Apoptosis through Oxidative Stress-Mediated p53 Pathway in Human Colon Cancer Cells. Junsheng Fu, et al. J Agric Food Chem. 2014 May 21;62(20):4632-4642. PMC4033655, F6
Pathway figure: Cysteine-Conjugated Metabolites of Ginger Components, Shogaols, Induce Apoptosis through Oxidative Stress-Mediated p53 Pathway in Human Colon Cancer Cells
